propiconazole
Cyprinus carpio, Comparative Toxicogenomics Database, MeSH C045950

Propiconazole results in increased activity of protein:
- NR1I2 (PMID 28259787)
